cobalt-ethylenediamine tetraacetic acid chelate
Canis lupus familiaris, Comparative Toxicogenomics Database, MeSH C028222

Effects on cell and tissue processes:
- cobalt-ethylenediamine tetraacetic acid chelate results in increased regulation of heart rate, in Heart (PMID 8440794)
